Drug: Lenrispodun phosphate (USAN)
KEGG drug D11884

## Properties
Formula: C29H26FN7O. H3PO4
Exact mass: 605.1952
Mol weight: 605.56

## Efficacy
Antiparkinsonian, Phosphodiesterase 1 inhibitor

## Targets
PDE1

## Classification
Target-based classification of drugs > Enzymes > Hydrolases (EC3) > Phosphodiesterases > PDE1

## Comment
Treatment of Parkinson's disease, cardiovascular diseases, and other neurological and cardiovascular diseases
Chemical structure group: DG03118

## Cross-references
CAS: 1642303-38-5
PubChem: 497620297
